Kinetic measurements of one enzymatic reaction
Lactococcus lactis: Xaa-Pro dipeptidase (EC 3.4.13.9), pepQ (A8WBX8). Source: Characterization of recombinant prolidase from Lactococcus lactis- changes in substrate specificity by metal cations, and allosteric behavior of the peptidase (PMID 18070105).
  - forward direction; cofactor Zn2+; rate law Hill Cooperativity; recombinant; pH 6.5, 50 °C; concentration(Zn2+) 0.001 M, kcat 247.9 s^-1, Hill coefficient(Leu-Pro) 1.53, S_half(Leu-Pro) 0.00367 M, concentration(Leu-Pro) 0 to 0.004 M

Reaction: H2O + Leu-Pro <-> L-Leucine + L-Proline (SABIO-RK)
MetaNetX Reaction: MNXR130242